ModelSEED biochemistry: compounds

23S-rRNA-cytidine-1920 (cpd21951): formula C9H11N3O11P2R2, charge -2; SMILES *OP(=O)([O-])OC[C@H]1O[C@@H](n2ccc(N)nc2=O)[C@H](O)[C@@H]1OP(=O)([O-])O*; synonyms a cytidine1920 in 23S rRNA; MetaCyc 23S-rRNA-cytidine-1920; reaction: S-Adenosyl-L-methionine + 23S-rRNA-cytidine-1920 <=> S-Adenosyl-homocysteine + H+ + 23S-rRNA-2-O-methylcytidine1920 (rxn22926)
23S-rRNA-cytidine-2498 (cpd21952): formula C9H11N3O11P2R2, charge -2; SMILES *OP(=O)([O-])OC[C@H]1O[C@@H](n2ccc(N)nc2=O)[C@H](O)[C@@H]1OP(=O)([O-])O*; synonyms a cytidine2498 in 23S rRNA; MetaCyc 23S-rRNA-cytidine-2498; reaction: S-Adenosyl-L-methionine + 23S-rRNA-cytidine-2498 <=> S-Adenosyl-homocysteine + H+ + 23S-rRNA-2-O-methylcytidine2498 (rxn21972)
23S-rRNA-cytosine-1962 (cpd21953): formula C9H11N3O11P2R2, charge -2; SMILES *OP(=O)([O-])OC[C@H]1O[C@@H](n2ccc(N)nc2=O)[C@H](O)[C@@H]1OP(=O)([O-])O*; synonyms a cytosine1962 in 23S rRNA; MetaCyc 23S-rRNA-cytosine-1962; reaction: S-Adenosyl-L-methionine + 23S-rRNA-cytosine-1962 <=> S-Adenosyl-homocysteine + H+ + 23S-rRNA-5-methylcytosine1962 (rxn21984)
23S-rRNA-guanine-1835 (cpd21954): formula C10H11N5O11P2R2, charge -2; SMILES *OP(=O)([O-])OC[C@H]1O[C@@H](n2cnc3c(=O)[nH]c(N)nc32)[C@H](O)[C@@H]1OP(=O)([O-])O*; synonyms a guanine1835 in 23S rRNA; MetaCyc 23S-rRNA-guanine-1835; reaction: S-Adenosyl-L-methionine + 23S-rRNA-guanine-1835 <=> S-Adenosyl-homocysteine + H+ + 23S-rRNA-N2-methylguanine1835 (rxn22008)
23S-rRNA-guanine-2069 (cpd21955): formula C10H11N5O11P2R2, charge -2; SMILES *OP(=O)([O-])OC[C@H]1O[C@@H](n2cnc3c(=O)[nH]c(N)nc32)[C@H](O)[C@@H]1OP(=O)([O-])O*; synonyms a guanine2069 in 23S rRNA; MetaCyc 23S-rRNA-guanine-2069; reaction: S-Adenosyl-L-methionine + 23S-rRNA-guanine-2069 <=> S-Adenosyl-homocysteine + 23S-rRNA-N7-methylguanine-2069 (rxn26465)
23S-rRNA-guanine-2445 (cpd21956): formula C10H11N5O11P2R2, charge -2; SMILES *OP(=O)([O-])OC[C@H]1O[C@@H](n2cnc3c(=O)[nH]c(N)nc32)[C@H](O)[C@@H]1OP(=O)([O-])O*; synonyms a guanine2445 in 23S rRNA; MetaCyc 23S-rRNA-guanine-2445; reaction: S-Adenosyl-L-methionine + 23S-rRNA-guanine-2445 <=> S-Adenosyl-homocysteine + H+ + 23S-RRNA-N2-METHYLGUANINE2445 (rxn21964)
23S-rRNA-guanine-2551 (cpd21957): formula C10H11N5O11P2R2, charge -2; SMILES *OP(=O)([O-])OC[C@H]1O[C@@H](n2cnc3c(=O)[nH]c(N)nc32)[C@H](O)[C@@H]1OP(=O)([O-])O*; synonyms guanosine2251 in 23S rRNA; MetaCyc 23S-rRNA-guanine-2551; reaction: S-Adenosyl-L-methionine + 23S-rRNA-guanine-2551 <=> S-Adenosyl-homocysteine + H+ + 23S-rRNA-2-O-methylguanosine2251 (rxn21971)
23S-rRNA-guanine-745 (cpd21958): formula C10H11N5O11P2R2, charge -2; SMILES *OP(=O)([O-])OC[C@H]1O[C@@H](n2cnc3c(=O)[nH]c(N)nc32)[C@H](O)[C@@H]1OP(=O)([O-])O*; synonyms a guanine745 in 23S rRNA; MetaCyc 23S-rRNA-guanine-745; reaction: S-Adenosyl-L-methionine + 23S-rRNA-guanine-745 <=> S-Adenosyl-homocysteine + H+ + 23S-rRNA-N1-methylguanine745 (rxn21963)
23S-rRNA-guanine-748 (cpd21959): formula C10H11N5O11P2R2, charge -2; SMILES *OP(=O)([O-])OC[C@H]1O[C@@H](n2cnc3c(=O)[nH]c(N)nc32)[C@H](O)[C@@H]1OP(=O)([O-])O*; synonyms a guanine748 in 23S rRNA; MetaCyc 23S-rRNA-guanine-748; reaction: S-Adenosyl-L-methionine + 23S-rRNA-guanine-748 <=> S-Adenosyl-homocysteine + H+ + 23S-rRNA-N1-methylguanine748 (rxn21981)
23S-rRNA-pseudouridine1911-1915-1917 (cpd21960): formula C9H10N2O12P2R2, charge -2; SMILES *OP(=O)([O-])OC[C@H]1O[C@@H](c2c[nH]c(=O)[nH]c2=O)[C@H](O)[C@@H]1OP(=O)([O-])O*; synonyms a 23S rRNA pseudouridine1911/1915/1917; a pseudouridine1911/1915/1917 in 23S rRNA; MetaCyc 23S-rRNA-pseudouridine1911-1915-1917; reaction: 23S-rRNA-uridine1911-1915-1917 <=> 23S-rRNA-pseudouridine1911-1915-1917 (rxn22177)
23S-rRNA-pseudouridine1915 (cpd21961): formula C9H10N2O12P2R2, charge -2; SMILES *OP(=O)([O-])OC[C@H]1O[C@@H](c2c[nH]c(=O)[nH]c2=O)[C@H](O)[C@@H]1OP(=O)([O-])O*; synonyms a 23S rRNA pseudouridine1915; a pseudouridine1915 in 23S rRNA; MetaCyc 23S-rRNA-pseudouridine1915; reaction: S-Adenosyl-L-methionine + 23S-rRNA-pseudouridine1915 <=> S-Adenosyl-homocysteine + H+ + 23S-rRNA-N3-methylpseudouridine1915 (rxn21974)
23S-rRNA-pseudouridine2457 (cpd21962): formula C9H10N2O12P2R2, charge -2; SMILES *OP(=O)([O-])OC[C@H]1O[C@@H](c2c[nH]c(=O)[nH]c2=O)[C@H](O)[C@@H]1OP(=O)([O-])O*; synonyms a 23S rRNA pseudouridine2457; a pseudouridine2457 in 23S rRNA; MetaCyc 23S-rRNA-pseudouridine2457; reaction: 23S-rRNA-uridine2457 <=> 23S-rRNA-pseudouridine2457 (rxn22174)
23S-rRNA-pseudouridine2604 (cpd21963): formula C9H10N2O12P2R2, charge -2; SMILES *OP(=O)([O-])OC[C@H]1O[C@@H](c2c[nH]c(=O)[nH]c2=O)[C@H](O)[C@@H]1OP(=O)([O-])O*; synonyms a 23S rRNA pseudouridine2604; a pseudouridine2604 in 23S rRNA; MetaCyc 23S-rRNA-pseudouridine2604; reaction: 23S-rRNA-uridine2604 <=> 23S-rRNA-pseudouridine2604 (rxn22175)
23S-rRNA-pseudouridine2605 (cpd21964): formula C9H10N2O12P2R2, charge -2; SMILES *OP(=O)([O-])OC[C@H]1O[C@@H](c2c[nH]c(=O)[nH]c2=O)[C@H](O)[C@@H]1OP(=O)([O-])O*; synonyms a 23S rRNA pseudouridine2605; a pseudouridine2605 in 23S rRNA; MetaCyc 23S-rRNA-pseudouridine2605; reaction: 23S-rRNA-uridine2605 <=> 23S-rRNA-pseudouridine2605 (rxn22176)
23S-rRNA-pseudouridine746 (cpd21965): formula C9H10N2O12P2R2, charge -2; SMILES *OP(=O)([O-])OC[C@H]1O[C@@H](c2c[nH]c(=O)[nH]c2=O)[C@H](O)[C@@H]1OP(=O)([O-])O*; synonyms a 23S rRNA pseudouridine746; a pseudouridine746 in 23S rRNA; MetaCyc 23S-rRNA-pseudouridine746; reaction: 23S-rRNA-uridine746 <=> 23S-rRNA-pseudouridine746 (rxn22183)
23S-rRNA-pseudouridine955-2504-2580 (cpd21966): formula C9H10N2O12P2R2, charge -2; SMILES *OP(=O)([O-])OC[C@H]1O[C@@H](c2c[nH]c(=O)[nH]c2=O)[C@H](O)[C@@H]1OP(=O)([O-])O*; synonyms a 23S rRNA pseudouridine955/2504/2580; a pseudouridine955/2504/2580 in 23S rRNA; MetaCyc 23S-rRNA-pseudouridine955-2504-2580; reaction: 23S-rRNA-uridine955-2504-2580 <=> 23S-rRNA-pseudouridine955-2504-2580 (rxn22178)
23S-rRNA-uracil-1939 (cpd21967): formula C9H10N2O12P2R2, charge -2; SMILES *OP(=O)([O-])OC[C@H]1O[C@@H](n2ccc(=O)[nH]c2=O)[C@H](O)[C@@H]1OP(=O)([O-])O*; synonyms a uracil1939 in 23S rRNA; MetaCyc 23S-rRNA-uracil-1939; reaction: S-Adenosyl-L-methionine + 23S-rRNA-uracil-1939 <=> S-Adenosyl-homocysteine + H+ + 23S-rRNA-5-methyluracil1939 (rxn21983)
23S-rRNA-uracil-747 (cpd21968): formula C9H10N2O12P2R2, charge -2; SMILES *OP(=O)([O-])OC[C@H]1O[C@@H](n2ccc(=O)[nH]c2=O)[C@H](O)[C@@H]1OP(=O)([O-])O*; synonyms a uracil747 in 23S rRNA; MetaCyc 23S-rRNA-uracil-747; reaction: S-Adenosyl-L-methionine + 23S-rRNA-uracil-747 <=> S-Adenosyl-homocysteine + H+ + 23S-rRNA-5-methyluracil747 (rxn21982)
23S-rRNA-uridine-2552 (cpd21969): formula C9H10N2O12P2R2, charge -2; SMILES *OP(=O)([O-])OC[C@H]1O[C@@H](n2ccc(=O)[nH]c2=O)[C@H](O)[C@@H]1OP(=O)([O-])O*; synonyms uridine2552 in 23S rRNA; MetaCyc 23S-rRNA-uridine-2552; reaction: S-Adenosyl-L-methionine + 23S-rRNA-uridine-2552 <=> S-Adenosyl-homocysteine + H+ + 23S-rRNA-2-O-methyluridine2552 (rxn22185)
23S-rRNA-uridine1911-1915-1917 (cpd21970): formula C9H10N2O12P2R2, charge -2; SMILES *OP(=O)([O-])OC[C@H]1O[C@@H](n2ccc(=O)[nH]c2=O)[C@H](O)[C@@H]1OP(=O)([O-])O*; synonyms a 23S rRNA uridine1911/1915/1917; MetaCyc 23S-rRNA-uridine1911-1915-1917; reaction: 23S-rRNA-uridine1911-1915-1917 <=> 23S-rRNA-pseudouridine1911-1915-1917 (rxn22177)
23S-rRNA-uridine2457 (cpd21971): formula C9H10N2O12P2R2, charge -2; SMILES *OP(=O)([O-])OC[C@H]1O[C@@H](n2ccc(=O)[nH]c2=O)[C@H](O)[C@@H]1OP(=O)([O-])O*; synonyms a 23S rRNA uridine2457; uridine2457 in 23S rRNA; MetaCyc 23S-rRNA-uridine2457; reaction: 23S-rRNA-uridine2457 <=> 23S-rRNA-pseudouridine2457 (rxn22174)
23S-rRNA-uridine2604 (cpd21972): formula C9H10N2O12P2R2, charge -2; SMILES *OP(=O)([O-])OC[C@H]1O[C@@H](n2ccc(=O)[nH]c2=O)[C@H](O)[C@@H]1OP(=O)([O-])O*; synonyms a 23S rRNA uridine2604; a uridine2604 in 23S rRNA; MetaCyc 23S-rRNA-uridine2604; reaction: 23S-rRNA-uridine2604 <=> 23S-rRNA-pseudouridine2604 (rxn22175)
23S-rRNA-uridine2605 (cpd21973): formula C9H10N2O12P2R2, charge -2; SMILES *OP(=O)([O-])OC[C@H]1O[C@@H](n2ccc(=O)[nH]c2=O)[C@H](O)[C@@H]1OP(=O)([O-])O*; synonyms a 23S rRNA uridine2605; uridine2605 in 23S rRNA; MetaCyc 23S-rRNA-uridine2605; reaction: 23S-rRNA-uridine2605 <=> 23S-rRNA-pseudouridine2605 (rxn22176)
23S-rRNA-uridine746 (cpd21974): formula C9H10N2O12P2R2, charge -2; SMILES *OP(=O)([O-])OC[C@H]1O[C@@H](n2ccc(=O)[nH]c2=O)[C@H](O)[C@@H]1OP(=O)([O-])O*; synonyms a 23S rRNA uridine746; uridine746 in 23S rRNA; MetaCyc 23S-rRNA-uridine746; reaction: 23S-rRNA-uridine746 <=> 23S-rRNA-pseudouridine746 (rxn22183)
23S-rRNA-uridine955-2504-2580 (cpd21975): formula C9H10N2O12P2R2, charge -2; SMILES *OP(=O)([O-])OC[C@H]1O[C@@H](n2ccc(=O)[nH]c2=O)[C@H](O)[C@@H]1OP(=O)([O-])O*; synonyms a 23S rRNA uridine955/2504/2580; uridine955/2504/2580 in 23S rRNA; MetaCyc 23S-rRNA-uridine955-2504-2580; reaction: 23S-rRNA-uridine955-2504-2580 <=> 23S-rRNA-pseudouridine955-2504-2580 (rxn22178)
24-Epibrassinolide-Sulfates (cpd21977): formula C28H44O6R4, charge 0; SMILES *O[C@@H]([C@H](O*)[C@@H](C)C1CC[C@H]2C3COC(=O)[C@H]4C[C@H](O*)[C@H](O*)C[C@]4(C)C3CC[C@]12C)[C@H](C)C(C)C; synonyms a 24-epibrassinolide sulfate; MetaCyc 24-Epibrassinolide-Sulfates; reaction: 3-phosphoadenylylsulfate + 24-epi-Brassinolide <=> Adenosine 3-5-bisphosphate + 24-Epibrassinolide-Sulfates (rxn21176)
24-Epicathasterone-Sulfates (cpd21978): formula C28H46O3R2, charge 0; SMILES *O[C@H]1CC[C@@]2(C)[C@H](C1)C(=O)C[C@@H]1[C@@H]2CC[C@]2(C)[C@@H]([C@H](C)[C@H](C[C@H](C)C(C)C)O*)CC[C@@H]12; synonyms a 24-epicathasterone sulfate; MetaCyc 24-Epicathasterone-Sulfates; reaction: 3-phosphoadenylylsulfate + 24-epicathasterone <=> Adenosine 3-5-bisphosphate + 24-Epicathasterone-Sulfates (rxn21177)
2,4,6-trinitrobenzene (cpd21979): formula C6H3N3O6, charge 0, mass 213.0; SMILES O=[N+]([O-])c1cc([N+](=O)[O-])cc([N+](=O)[O-])c1; InChIKey UATJOMSPNYCXIX-UHFFFAOYSA-N; MetaCyc 246-TRINITROBENZENE
(2,6-difluoro-4-hydroxyphenyl)pyruvate (cpd21982): formula C9H5F2O4, charge -1, mass 216.0; SMILES O=C([O-])C(=O)Cc1c(F)cc(O)cc1F; InChIKey STRRCIVAFFJFDV-UHFFFAOYSA-M; MetaCyc 26-DIFLUORO-4-HYDROXYPHENYLPYRUVATE
27S-pre-rRNA-2-O-methylguanosine2922 (cpd21983): MetaCyc 27S-pre-rRNA-2-O-methylguanosine2922; reaction: S-Adenosyl-L-methionine + 27S-pre-rRNA-guanosine-2992 <=> S-Adenosyl-homocysteine + 27S-pre-rRNA-2-O-methylguanosine2922 (rxn21968)
27S-pre-rRNA-guanosine-2992 (cpd21984): MetaCyc 27S-pre-rRNA-guanosine-2992; reaction: S-Adenosyl-L-methionine + 27S-pre-rRNA-guanosine-2992 <=> S-Adenosyl-homocysteine + 27S-pre-rRNA-2-O-methylguanosine2922 (rxn21968)
28-Homobrassinosteroid-Sulfates (cpd21985): formula C29H46O6R4, charge 0; SMILES *O[C@H]([C@@H](C)[C@H]1CC[C@H]2[C@@H]3COC(=O)[C@H]4C[C@H](O*)[C@H](O*)C[C@]4(C)[C@H]3CC[C@]12C)[C@H](O*)[C@@H](CC)C(C)C; synonyms a (22R,23R)-28-homobrassinolide sulfate; a B-homo-7-oxastigmastan-6-one, 2,3,22,23-tetrahydroxy-, (2alpha,3alpha,5alpha,22R,23R)-sulfate; MetaCyc 28-Homobrassinosteroid-Sulfates; reaction: 3-phosphoadenylylsulfate + (22R,23R)-28-homobrassinolide <=> Adenosine 3-5-bisphosphate + 28-Homobrassinosteroid-Sulfates (rxn21167)
28-Homocastasterone-Sulfates (cpd21986): formula C29H46O5R4, charge 0; SMILES *O[C@H]([C@@H](C)[C@H]1CC[C@H]2[C@@H]3CC(=O)[C@H]4C[C@H](O*)[C@H](O*)C[C@]4(C)[C@H]3CC[C@]12C)[C@H](O*)[C@@H](CC)C(C)C; synonyms a (22R,23R)-28-homocastasterone sulfate; MetaCyc 28-Homocastasterone-Sulfates; reaction: 3-phosphoadenylylsulfate + (22R,23R)-28-homocastasterone <=> Adenosine 3-5-bisphosphate + 28-Homocastasterone-Sulfates (rxn21171)
28S-rRNA-Fragments (cpd21987): synonyms a 28S rRNA fragments; MetaCyc 28S-rRNA-Fragments; reaction: H2O + 28S-rRNAs <=> 28S-rRNA-Fragments (rxn17840)
28S-rRNAs (cpd21988): synonyms a 28S rRNA; a 28S ribosomal RNA; MetaCyc 28S-rRNAs; reaction: H2O + 28S-rRNAs <=> 28S-rRNA-Fragments (rxn17840)
2R-hydroxy-carboxylates (cpd21991): formula C2H3O3R, charge 0; SMILES *C(=O)C(O)O; MetaCyc 2R-hydroxy-carboxylates; reaction: 2R-hydroxy-carboxylates + Acceptor <=> H+ + 2-Oxo-carboxylates + Donor-H2 (rxn16996)